HBT1 (SGD:S000002382)
Organism: Saccharomyces cerevisiae S288C
Type: Gene Ontology causal activity model

Annotated activities:
- HBT1 has no recorded molecular function [no data found: GO_REF:0000015]
- HBT1 acts in cell morphogenesis involved in conjugation with cellular fusion [mutant phenotype: PMID 11923536]
Other statements:
- HBT1 (located in mating projection) [direct assay: PMID 11923536]
- HBT1 (located in plasma membrane) [high throughput direct assay: PMID 16622836]